Prkdc (MGI:MGI:104779)
GO-CAM causal activity model. Organism: Mus musculus.

Annotated activities:
- Prkdc has DNA-dependent protein kinase activity [direct assay: PMID 23836881]
- Prkdc has double-stranded DNA binding [direct assay: PMID 20150414]
- Prkdc acts causally upstream of or within pro-B cell differentiation (results in acquisition of features of immature B cell) [mutant phenotype: PMID 9768755]
- Prkdc acts causally upstream of or within peptidyl-serine phosphorylation [sequence orthology: GO_REF:0000008]
- Prkdc acts causally upstream of or within T cell differentiation in thymus (results in acquisition of features of T cell) [mutant phenotype: PMID 9768755]
- Prkdc acts causally upstream of or within heart development (results in development of heart) [genetic interaction: PMID 16687486]
- Prkdc acts causally upstream of or within intrinsic apoptotic signaling pathway in response to DNA damage [mutant phenotype: PMID 12604618]
- Prkdc acts causally upstream of or within double-strand break repair [mutant phenotype: PMID 12604618]
- Prkdc acts causally upstream of or within B cell lineage commitment (occurs in thymus; results in commitment to B cell) [mutant phenotype: PMID 8788039]
- Prkdc acts causally upstream of or within telomere maintenance [mutant phenotype: PMID 15010310]
- Prkdc acts causally upstream of or within T cell lineage commitment (occurs in T cell; occurs in thymus) [mutant phenotype: PMID 8788039]
- Prkdc acts causally upstream of or within protein destabilization [direct assay: PMID 15194694]
- Prkdc acts causally upstream of or within B cell lineage commitment (occurs in spleen; results in commitment to B cell) [mutant phenotype: PMID 8788039]
- Prkdc acts causally upstream of or within T cell receptor V(D)J recombination (occurs in thymus) [mutant phenotype: PMID 9768755]
- Prkdc acts causally upstream of or within immunoglobulin V(D)J recombination (occurs in bone marrow) [mutant phenotype: PMID 9768755]
- Prkdc acts causally upstream of or within response to gamma radiation (occurs in fibroblast) [mutant phenotype: PMID 9768755]
- Prkdc acts causally upstream of or within response to ionizing radiation [mutant phenotype: PMID 20150414]
- Prkdc acts causally upstream of or within ectopic germ cell programmed cell death (occurs in testis) [mutant phenotype: PMID 17145779]
- Prkdc acts causally upstream of or within V(D)J recombination [genetic interaction: PMID 23836881]
- Prkdc acts causally upstream of or within lymphocyte differentiation [mutant phenotype: PMID 8133891]
- Prkdc acts causally upstream of or within double-strand break repair via nonhomologous end joining [mutant phenotype: PMID 23836881]
- Prkdc acts causally upstream of or within T cell lineage commitment (occurs in bone marrow; occurs in T cell) [mutant phenotype: PMID 8788039]
- Prkdc acts causally upstream of or within T cell lineage commitment (occurs in spleen; occurs in T cell) [mutant phenotype: PMID 8788039]
- Prkdc acts causally upstream of or within somitogenesis [genetic interaction: PMID 16687486]
- Prkdc acts causally upstream of or within B cell lineage commitment (occurs in bone marrow; results in commitment to B cell) [mutant phenotype: PMID 8788039]
- Prkdc acts causally upstream of or within positive regulation of apoptotic process (occurs in testis) [mutant phenotype: PMID 17145779]
- Prkdc acts causally upstream of or within brain development (results in development of future brain) [genetic interaction: PMID 16687486]
Other statements:
- Prkdc (located in nucleus) [direct assay: PMID 12604618]
- Prkdc (part of DNA-dependent protein kinase-DNA ligase 4 complex) [sequence orthology: GO_REF:0000008]